Biomass synthesis in Lactococcus lactis
Subsystem of Koduru2022 - Lactococcus lactis subsp. lactis IL1403 (BioModels MODEL2210190010), a genome-scale metabolic model of Lactococcus lactis. It holds 3 reactions.

- 1.37 ATP + 0.32 dATP + 0.18 dCTP + 0.18 dGTP + 0.32 dTTP + 1.37 H2O → 0.01 DNA composition lactis specific + 1.37 ADP + 1.37 H + 1.37 Phosphate + Diphosphate in the cytoplasm. DNA synthesis LLA specific, no gene assigned.
- 0.087 L Alanyl tRNA Ala + 0.042 L Arginyl tRNA Arg + 0.047 L Asparaginyl tRNA Asn + 0.047 L Aspartyl tRNA Asp + 0.306 ATP + 0.049 L Cysteinyl tRNA Cys + 0.055 L Glutaminyl tRNA Gln + 0.055 L Glutamyl tRNA Glu + 0.059 Glycyl tRNA Gly + 2 GTP + 2.307 H2O + 0.018 L Histidyl tRNA His + 0.058 L Isoleucyl tRNA Ile + 0.088 L Leucyl tRNA Leu + 0.056 L Lysine tRNA Lys + 0.02 L Methionyl tRNA Met + 0.04 L Phenylalanyl tRNA Phe + 0.043 L Prolyl tRNA Pro + 0.059 L Seryl tRNA Ser + 0.066 L Threonyl tRNA Thr + 0.008 L Tryptophanyl tRNA Trp + 0.03 L Tyrosyl tRNA Tyr + 0.073 L Valyl tRNA Val → 0.001 Protein for biomass lactis specific v3 + 0.306 ADP + 2 GDP + 2.306 H + 2.306 Phosphate + 0.087 tRNA Ala + 0.042 tRNA Arg + 0.047 tRNA Asn + 0.047 tRNA Asp + 0.049 tRNA Cys + 0.055 tRNA Gln + 0.055 tRNA Glu + 0.059 tRNA Gly + 0.018 tRNA His + 0.058 tRNA Ile + 0.088 tRNA Leu + 0.056 tRNA Lys + 0.02 tRNA Met + 0.04 tRNA Phe + 0.043 tRNA Pro + 0.059 tRNA Ser + 0.066 tRNA Thr + 0.008 tRNA Trp + 0.03 tRNA Tyr + 0.073 tRNA Val in the cytoplasm. protein synthesis LLA for lactis v1, no gene assigned.
- 0.66 ATP + 0.2 CTP + 0.32 GTP + 0.4 H2O + 0.22 UTP → 0.01 RNA biosynthesis lactis + 0.4 ADP + 0.4 H + 0.4 Phosphate + Diphosphate in the cytoplasm. RNA synthesis lactis specific, no gene assigned.